Left side:
- (2S)-naringenin 4',7-dimethyl ether [(2S)-5-hydroxy-4',7-dimethoxyflavanone]: CHEBI:192816; formula C17H16O5, charge 0; SMILES COc1ccc([C@@H]2CC(=O)c3c(O)cc(OC)cc3O2)cc1
- reduced [NADPH--hemoprotein reductase]: GENERIC:11964; reactive part FMNH2 (CHEBI:57618)
- O2 [dioxygen]: CHEBI:15379; formula O2, charge 0; SMILES O=O
Right side:
- (2S)-carthamidin-4',7-dimethyl ether: CHEBI:192817; formula C17H16O6, charge 0; SMILES COc1ccc([C@@H]2CC(=O)c3c(cc(OC)c(O)c3O)O2)cc1
- oxidized [NADPH--hemoprotein reductase]: GENERIC:11965; reactive part FMN (CHEBI:58210)
- H2O [water]: CHEBI:15377; formula H2O, charge 0; SMILES O
- H(+) [hydron]: CHEBI:15378; formula H, charge 1; SMILES [H+]
Reaction SMILES (left to right): COC1=CC=C([C@@H]2CC(=O)C3=C(O)C=C(OC)C=C3O2)C=C1.CC1=C(C)C=C2C(=C1)NC1=C(NC(=O)NC1=O)N2C[C@H](O)[C@H](O)[C@H](O)COP(=O)([O-])[O-].O=O>>COC1=CC=C([C@@H]2CC(=O)C3=C(O)C(O)=C(OC)C=C3O2)C=C1.CC1=C(C)C=C2C(=C1)/N=C1/C(=O)[N-]C(=O)N=C1N2C[C@H](O)[C@H](O)[C@H](O)COP(=O)([O-])[O-].[H]O[H].[H+]
Status: approved, chemically balanced.

Enzymes curated in Swiss-Prot (2 proteins, 2 organisms):
- Mentha piperita (Peppermint) (Mentha aquatica x Mentha spicata): F6H, Flavonoid-6-hydroxylase (M1KVN4; physiological direction left-to-right; experimental; PMID:23184958)
- Ocimum basilicum (Sweet basil): F6H, Flavonoid-6-hydroxylase (M1KXD0; physiological direction left-to-right; experimental; PMID:23184958)

Literature: PMID:23184958

These participants make up RHEA:73439: (2S)-naringenin 4',7-dimethyl ether + reduced [NADPH--hemoprotein reductase] + O2 = (2S)-carthamidin-4',7-dimethyl ether + oxidized [NADPH--hemoprotein reductase] + H2O + H(+)
